Phosphatidylcholine biosynthesis in Homo sapiens (Human)

Class: Phospholipid metabolism

Member: Phosphatidylethanolamine N-methyltransferase, gene PEMT, UniProt Q9UBM1, EC 2.1.1.17, 2.1.1.71
  a 1,2-diacyl-sn-glycero-3-phospho-N-methylethanolamine + S-adenosyl-L-methionine => a 1,2-diacyl-sn-glycero-3-phospho-N,N-dimethylethanolamine + S-adenosyl-L-homocysteine + H(+) [RHEA:32735] PMID:12431977, PMID:15927961, PMID:20860552
  a 1,2-diacyl-sn-glycero-3-phospho-N-methylethanolamine + S-adenosyl-L-methionine => a 1,2-diacyl-sn-glycero-3-phospho-N,N-dimethylethanolamine + S-adenosyl-L-homocysteine + H(+) [RHEA:32735] PMID:20860552
  a 1,2-diacyl-sn-glycero-3-phospho-N,N-dimethylethanolamine + S-adenosyl-L-methionine => a 1,2-diacyl-sn-glycero-3-phosphocholine + S-adenosyl-L-homocysteine + H(+) [RHEA:32739] PMID:12431977, PMID:15927961, PMID:20860552
  a 1,2-diacyl-sn-glycero-3-phospho-N,N-dimethylethanolamine + S-adenosyl-L-methionine => a 1,2-diacyl-sn-glycero-3-phosphocholine + S-adenosyl-L-homocysteine + H(+) [RHEA:32739] PMID:20860552
  a 1,2-diacyl-sn-glycero-3-phosphoethanolamine + S-adenosyl-L-methionine => a 1,2-diacyl-sn-glycero-3-phospho-N-methylethanolamine + S-adenosyl-L-homocysteine + H(+) [RHEA:11164] PMID:12431977, PMID:15927961, PMID:20860552
  a 1,2-diacyl-sn-glycero-3-phosphoethanolamine + S-adenosyl-L-methionine => a 1,2-diacyl-sn-glycero-3-phospho-N-methylethanolamine + S-adenosyl-L-homocysteine + H(+) [RHEA:11164] PMID:20860552
  1,2-di-(9Z-octadecenoyl)-sn-glycero-3-phosphoethanolamine + S-adenosyl-L-methionine => 1,2-di-(9Z-octadecenoyl)-sn-glycero-3-phospho-N-methylethanolamine + S-adenosyl-L-homocysteine + H(+) [RHEA:70619]
  1,2-di-(9Z-octadecenoyl)-sn-glycero-3-phospho-N-methylethanolamine + S-adenosyl-L-methionine => 1,2-di-(9Z-octadecenoyl)-sn-glycero-3-phospho-N,N-dimethylethanolamine + S-adenosyl-L-homocysteine + H(+) [RHEA:46112]
  1,2-di-(9Z-octadecenoyl)-sn-glycero-3-phospho-N,N-dimethylethanolamine + S-adenosyl-L-methionine => 1,2-di-(9Z-octadecenoyl)-sn-glycero-3-phosphocholine + S-adenosyl-L-homocysteine + H(+) [RHEA:70623]
  1,2-di-(9Z,12Z-octadecadienoyl)-sn-glycero-3-phosphoethanolamine + S-adenosyl-L-methionine => 1,2-di-(9Z,12Z-octadecadienoyl)-sn-glycero-3-phospho-N-methylethanolamine + S-adenosyl-L-homocysteine + H(+) [RHEA:70739]
  1,2-di-(9Z,12Z-octadecadienoyl)-sn-glycero-3-phospho-N-methylethanolamine + S-adenosyl-L-methionine => 1,2-di-(9Z,12Z-octadecadienoyl)-sn-glycero-3-phospho-N,N-dimethylethanolamine + S-adenosyl-L-homocysteine + H(+) [RHEA:70743]
  1,2-di-(9Z,12Z-octadecadienoyl)-sn-glycero-3-phospho-N,N-dimethylethanolamine + S-adenosyl-L-methionine => 1,2-di-(9Z,12Z-octadecadienoyl)-sn-glycero-3-phosphocholine + S-adenosyl-L-homocysteine + H(+) [RHEA:70747]
  1,2-di-(9Z,12Z,15Z-octadecatrienoyl)-sn-glycero-3-phosphoethanolamine + S-adenosyl-L-methionine => 1,2-di-(9Z,12Z,15Z-octadecatrienoyl)-sn-glycero-3-phospho-N-methylethanolamine + S-adenosyl-L-homocysteine + H(+) [RHEA:70751]
  1,2-di-(9Z,12Z,15Z-octadecatrienoyl)-sn-glycero-3-phospho-N-methylethanolamine + S-adenosyl-L-methionine => 1,2-di-(9Z,12Z,15Z-octadecatrienoyl)-sn-glycero-3-phospho-N,N-dimethylethanolamine + S-adenosyl-L-homocysteine + H(+) [RHEA:70755]
  1,2-di-(9Z,12Z,15Z-octadecatrienoyl)-sn-glycero-3-phospho-N,N-dimethylethanolamine + S-adenosyl-L-methionine => 1,2-di-(9Z,12Z,15Z-octadecatrienoyl)-sn-glycero-3-phosphocholine + S-adenosyl-L-homocysteine + H(+) [RHEA:70759]
  1-hexadecanoyl-2-(4Z,7Z,10Z,13Z,16Z,19Z-docosahexaenoyl)-sn-glycero-3-phosphoethanolamine + S-adenosyl-L-methionine => 1-hexadecanoyl-2-(4Z,7Z,10Z,13Z,16Z,19Z-docosahexaenoyl)-sn-glycero-3-phospho-N-methylethanolamine + S-adenosyl-L-homocysteine + H(+) [RHEA:70763]
  1-hexadecanoyl-2-(4Z,7Z,10Z,13Z,16Z,19Z-docosahexaenoyl)-sn-glycero-3-phospho-N-methylethanolamine + S-adenosyl-L-methionine => 1-hexadecanoyl-2-(4Z,7Z,10Z,13Z,16Z,19Z-docosahexaenoyl)-sn-glycero-3-phospho-N,N-dimethylethanolamine + S-adenosyl-L-homocysteine + H(+) [RHEA:70767]
  1-hexadecanoyl-2-(4Z,7Z,10Z,13Z,16Z,19Z-docosahexaenoyl)-sn-glycero-3-phospho-N,N-dimethylethanolamine + S-adenosyl-L-methionine => 1-hexadecanoyl-2-(4Z,7Z,10Z,13Z,16Z,19Z-docosahexaenoyl)-sn-glycero-3-phosphocholine + S-adenosyl-L-homocysteine + H(+) [RHEA:70771]
  Regulation: The first methylation is rate-limiting.
  Location: Endoplasmic reticulum. [Isoform 1]: Endoplasmic reticulum membrane; Multi-pass membrane protein. Mitochondrion membrane; Multi-pass membrane protein. [Isoform 2]: Endoplasmic reticulum membrane; Multi-pass membrane protein
  Evidence for the pathway: curator inference (PMID:12431977)

Sub-pathway: phosphocholine from choline
Step 1 of 1: Choline kinase alpha, gene CHKA, UniProt P35790, EC 2.7.1.32, 2.7.1.82
  choline + ATP => phosphocholine + ADP + H(+) [RHEA:12837] PMID:17007874, PMID:19915674, PMID:23416529, PMID:34077757, PMID:35202461
  ethanolamine + ATP => phosphoethanolamine + ADP + H(+) [RHEA:13069] PMID:17007874, PMID:19915674
  L-tyrosyl-[protein] + ATP => O-phospho-L-tyrosyl-[protein] + ADP + H(+) [RHEA:10596] PMID:34077757
  Regulation: Homodimerization or heterodimerization is required for the choline and ethanolamine kinase activities.
  Location: Cytoplasm, cytosol. [Isoform 1]: Lipid droplet
  Evidence for the pathway: experimental (PMID:23416529, PMID:17007874, PMID:19915674)

Sub-pathway: phosphatidylcholine from phosphocholine
Step 1 of 2: Choline-phosphate cytidylyltransferase A, gene PCYT1A, UniProt P49585, EC 2.7.7.15
  phosphocholine + CTP + H(+) => CDP-choline + diphosphate [RHEA:18997] PMID:10480912, PMID:30559292, PMID:7918629
  Regulation: Interconverts between an inactive cytosolic form and an active membrane-bound form (By similarity). Activation involves disruption of an inhibitory interaction between helices at the base of the active site and the autoinhibitory (AI) region (By similarity). Activated by anionic lipid vesicles and by oleic acid or diacylglycerol-containing phosphatidylcholine vesicles (PubMed:7918629, PubMed:8155650).
  Location: Cytoplasm, cytosol. Membrane; Peripheral membrane protein. Endoplasmic reticulum membrane; Peripheral membrane protein. Nucleus
  Evidence for the pathway: experimental (PMID:10480912, PMID:7918629)
Step 1 of 2: Choline-phosphate cytidylyltransferase B, gene PCYT1B, UniProt Q9Y5K3, EC 2.7.7.15
  phosphocholine + CTP + H(+) => CDP-choline + diphosphate [RHEA:18997] PMID:10480912, PMID:9593753
  Location: [Isoform 1]: Cytoplasm. Endoplasmic reticulum. [Isoform 2]: Endoplasmic reticulum
  Function: [Isoform 1]: Catalyzes the key rate-limiting step in the CDP-choline pathway for phosphatidylcholine biosynthesis.
  Function: [Isoform 2]: Catalyzes the key rate-limiting step in the CDP-choline pathway for phosphatidylcholine biosynthesis.
  Evidence for the pathway: experimental (PMID:10480912, PMID:9593753)
Step 2 of 2: Choline/ethanolaminephosphotransferase 1, gene CEPT1, UniProt Q9Y6K0, EC 2.7.8.1, 2.7.8.2, 2.7.8.22
  CDP-ethanolamine + a 1,2-diacyl-sn-glycerol => a 1,2-diacyl-sn-glycero-3-phosphoethanolamine + CMP + H(+) [RHEA:32943] PMID:10191259
  CDP-choline + a 1,2-diacyl-sn-glycerol => a 1,2-diacyl-sn-glycero-3-phosphocholine + CMP + H(+) [RHEA:32939] PMID:10191259, PMID:37137909
  1-O-alkyl-2-acyl-sn-glycerol + CDP-choline => a 1-O-alkyl-2-acyl-sn-glycero-3-phosphocholine + CMP + H(+) [RHEA:36179] PMID:10893425
  a 1-O-(1Z-alkenyl)-2-acyl-sn-glycerol + CDP-choline => a 1-O-(1Z-alkenyl)-2-acyl-sn-glycero-3-phosphocholine + CMP + H(+) [RHEA:36227] PMID:10191259
  1,2-dioctanoyl-sn-glycerol + CDP-choline => 1,2-dioctanoyl-sn-glycero-3-phosphocholine + CMP + H(+) [RHEA:54232] PMID:10191259
  1,2-didecanoyl-sn-glycerol + CDP-choline => 1,2-didecanoyl-sn-glycero-3-phosphocholine + CMP + H(+) [RHEA:54236] PMID:10191259
  CDP-choline + 1,2-di-(9Z-octadecenoyl)-sn-glycerol => 1,2-di-(9Z-octadecenoyl)-sn-glycero-3-phosphocholine + CMP + H(+) [RHEA:54240] PMID:10191259
  1-hexadecanoyl-2-(9Z-octadecenoyl)-sn-glycerol + CDP-choline => 1-hexadecanoyl-2-(9Z-octadecenoyl)-sn-glycero-3-phosphocholine + CMP + H(+) [RHEA:54244] PMID:10191259
  CDP-ethanolamine + 1,2-di-(9Z-octadecenoyl)-sn-glycerol => 1,2-di-(9Z-octadecenoyl)-sn-glycero-3-phosphoethanolamine + CMP + H(+) [RHEA:54248] PMID:10191259
  1-hexadecanoyl-2-(9Z-octadecenoyl)-sn-glycerol + CDP-ethanolamine => 1-hexadecanoyl-2-(9Z-octadecenoyl)-sn-glycero-3-phosphoethanolamine + CMP + H(+) [RHEA:54252] PMID:10191259
  1-hexadecanoyl-2-(4Z,7Z,10Z,13Z,16Z,19Z-docosahexaenoyl)-sn-glycerol + CDP-choline => 1-hexadecanoyl-2-(4Z,7Z,10Z,13Z,16Z,19Z-docosahexaenoyl)-sn-glycero-3-phosphocholine + CMP + H(+) [RHEA:54332] PMID:10191259
  1,2-di-(9Z-hexadecenoyl)-sn-glycerol + CDP-choline => 1,2-di-(9Z-hexadecenoyl)-sn-glycero-3-phosphocholine + CMP + H(+) [RHEA:54336] PMID:10191259
  1,2-di-(9Z-hexadecenoyl)-sn-glycerol + CDP-ethanolamine => 1,2-di-(9Z-hexadecenoyl)-sn-glycero-3-phosphoethanolamine + CMP + H(+) [RHEA:54340] PMID:10191259
  1-O-hexadecyl-2-acetyl-sn-glycerol + CDP-choline => 1-O-hexadecyl-2-acetyl-sn-glycero-3-phosphocholine + CMP + H(+) [RHEA:54348] PMID:10893425
  1-O-hexadecyl-2-(5Z,8Z,11Z,14Z-eicosatetraenoyl)-sn-glycerol + CDP-choline => 1-O-hexadecyl-2-(5Z,8Z,11Z,14Z)-eicosatetraenoyl-sn-glycero-3-phosphocholine + CMP + H(+) [RHEA:54352] PMID:10893425
  Cofactors: Mg(2+), Mn(2+)
  Location: Endoplasmic reticulum membrane; Multi-pass membrane protein. Nucleus membrane; Multi-pass membrane protein
  Function: Catalyzes both phosphatidylcholine and phosphatidylethanolamine biosynthesis from CDP-choline and CDP-ethanolamine, respectively (PubMed:10191259, PubMed:10893425, PubMed:12216837, PubMed:37137909). Involved in protein-dependent process of phospholipid transport to distribute phosphatidyl choline to the lumenal surface (PubMed:10191259, PubMed:10893425, PubMed:12216837). Has a higher cholinephosphotransferase activity than ethanolaminephosphotransferase activity (PubMed:10191259, PubMed:12216837).
  Evidence for the pathway: experimental (PMID:10191259, PMID:10893425)
Step 2 of 2: Cholinephosphotransferase 1, gene CHPT1, UniProt Q8WUD6, EC 2.7.8.2
  CDP-choline + a 1,2-diacyl-sn-glycerol => a 1,2-diacyl-sn-glycero-3-phosphocholine + CMP + H(+) [RHEA:32939] PMID:10893425
  1-octadecanoyl-2-(5Z,8Z,11Z,14Z-eicosatetraenoyl)-sn-glycerol + CDP-choline => 1-octadecanoyl-2-(5Z,8Z,11Z,14Z-eicosatetraenoyl)-sn-glycero-3-phosphocholine + CMP + H(+) [RHEA:54344] PMID:10893425
  1-hexadecanoyl-2-(9Z-octadecenoyl)-sn-glycerol + CDP-choline => 1-hexadecanoyl-2-(9Z-octadecenoyl)-sn-glycero-3-phosphocholine + CMP + H(+) [RHEA:54244] PMID:10893425
  1-hexadecanoyl-2-(4Z,7Z,10Z,13Z,16Z,19Z-docosahexaenoyl)-sn-glycerol + CDP-choline => 1-hexadecanoyl-2-(4Z,7Z,10Z,13Z,16Z,19Z-docosahexaenoyl)-sn-glycero-3-phosphocholine + CMP + H(+) [RHEA:54332] PMID:10893425
  1,2-dioctanoyl-sn-glycerol + CDP-choline => 1,2-dioctanoyl-sn-glycero-3-phosphocholine + CMP + H(+) [RHEA:54232]
  Cofactors: Mg(2+), Mn(2+)
  Location: Golgi apparatus membrane; Multi-pass membrane protein
  Evidence for the pathway: experimental (PMID:10893425)
